Possible Homo sapiens genes, matched automatically to the figure's text: TREM2, APOE, MERTK, TLR4, CLEC7A, GPNMB, CASP1, NLRP3, CD68, HLA-DRB1
Possible Mus musculus genes, matched automatically to the figure's text: Ad, wam, Trem2, Apoe, Mertk, Tlr4, Clec7a, Gpnmb, Pd, Casp1, Nlrp3, Cd68

Caption: Galectin-3 (Gal-3) is one of the most highly expressed in Alzheimer’s Disease (AD) associated microglia (DAM) interacting with TREM2, TLR4 and MERTK. White matter-associated microglia (WAM) is also triggered by TREM2 activity but no role for Gal-3 has been yet uncovered. Gal-3 is found in the outer layer of the Lewy Bodies in neurons from Parkinson’s Disease (PD) patients, whereas internalisation of alpha-synuclein (αS) by microglia leads to the release of Gal-3 to the extracellular matrix. In Huntington’s Disease (HD) Gal-3 is known to be released by microglia leading to inflammasome pathway activation and cytokine release. In Multiple Sclerosis (MS) Gal-3 is released in response to demyelinization and known to interact with TREM2. In Amyotrophic Lateral Sclerosis (ALS) microglia release Gal-3 which exerts a neuroprotective role, but no mechanism nor ligands have been identified. In Stroke, Gal-3 present a dual role binding to TLR4 and IGF1R to increase cytokine production and microgliosis, but also promoting VEGF release and angiogenesis. In Traumatic Brain Injury (TBI), Gal-3 is highly released after the trauma and binds to TLR4 predominantly to promote an intense inflammatory reaction associated to cytokine release.
Paper: Galectin-3, a rising star in modulating microglia activation under conditions of neurodegeneration. Juan García-Revilla, et al. Cell Death Dis. 2022 Jul;13(7):628. PMC9300700, F4
Pathway figure: Broad view of the role of Galectin-3 in microglia-associated neurodegenerative diseases
